CCAR2 (Homo sapiens): relations recorded in PhosphoSitePlus

CCAR2 has its phosphorylation controlled by ATR [PMID 15302935, 18077418, 21712546, 22465953, 22735644, 23186163 and 6 more]; PRKAA1 [PMID 21712546, 23186163, 23749302, 24719451, 24959379, 25159151 and 1 more].